Organism: Aeromonas salmonicida (strain A449)

Member: D-alanine--D-alanine ligase, gene ddl (ASA_2261), UniProt A4SN40, EC 6.3.2.4
  2 D-alanine + ATP = D-alanyl-D-alanine + ADP + phosphate + H(+) [RHEA:11224]
  Cofactors: Mg(2+), Mn(2+)
  Location: Cytoplasm
  Function: Cell wall formation.
  Evidence for the pathway: by sequence model
Member: Probable peptidoglycan glycosyltransferase FtsW, gene ftsW (ASA_0397), UniProt A4SI55, EC 2.4.99.28
  [GlcNAc-(1->4)-Mur2Ac(oyl-L-Ala-gamma-D-Glu-L-Lys-D-Ala-D-Ala)](n)-di-trans,octa-cis-undecaprenyl diphosphate + beta-D-GlcNAc-(1->4)-Mur2Ac(oyl-L-Ala-gamma-D-Glu-L-Lys-D-Ala-D-Ala)-di-trans,octa-cis-undecaprenyl diphosphate = [GlcNAc-(1->4)-Mur2Ac(oyl-L-Ala-gamma-D-Glu-L-Lys-D-Ala-D-Ala)](n+1)-di-trans,octa-cis-undecaprenyl diphosphate + di-trans,octa-cis-undecaprenyl diphosphate + H(+) [RHEA:23708]
  Location: Cell inner membrane; Multi-pass membrane protein
  Evidence for the pathway: by sequence model
Member: UDP-N-acetylglucosamine 1-carboxyvinyltransferase, gene murA (ASA_0303), UniProt A4SHW5, EC 2.5.1.7
  phosphoenolpyruvate + UDP-N-acetyl-alpha-D-glucosamine = UDP-N-acetyl-3-O-(1-carboxyvinyl)-alpha-D-glucosamine + phosphate [RHEA:18681]
  Location: Cytoplasm
  Evidence for the pathway: by sequence model
Member: UDP-N-acetylmuramate--L-alanine ligase, gene murC (ASA_0399), UniProt A4SI57, EC 6.3.2.8
  UDP-N-acetyl-alpha-D-muramate + L-alanine + ATP = UDP-N-acetyl-alpha-D-muramoyl-L-alanine + ADP + phosphate + H(+) [RHEA:23372]
  Location: Cytoplasm
  Evidence for the pathway: by sequence model
Member: UDP-N-acetylglucosamine--N-acetylmuramyl-(pentapeptide) pyrophosphoryl-undecaprenol N-acetylglucosamine transferase, gene murG (ASA_0398), UniProt A4SI56, EC 2.4.1.227
  di-trans,octa-cis-undecaprenyl diphospho-N-acetyl-alpha-D-muramoyl-L-alanyl-D-glutamyl-meso-2,6-diaminopimeloyl-D-alanyl-D-alanine + UDP-N-acetyl-alpha-D-glucosamine = di-trans,octa-cis-undecaprenyl diphospho-[N-acetyl-alpha-D-glucosaminyl-(1->4)]-N-acetyl-alpha-D-muramoyl-L-alanyl-D-glutamyl-meso-2,6-diaminopimeloyl-D-alanyl-D-alanine + UDP + H(+) [RHEA:31227]
  Location: Cell inner membrane; Peripheral membrane protein; Cytoplasmic side
  Function: Cell wall formation. Catalyzes the transfer of a GlcNAc subunit on undecaprenyl-pyrophosphoryl-MurNAc-pentapeptide (lipid intermediate I) to form undecaprenyl-pyrophosphoryl-MurNAc-(pentapeptide)GlcNAc (lipid intermediate II).
  Evidence for the pathway: by sequence model

Pathway: peptidoglycan biosynthesis (cell wall biogenesis) in Aeromonas salmonicida (strain A449).
